Organism: Escherichia coli K-12
Cofactors: Calcium
EC: 2.7.11.1

Function
A protein kinase that (auto)phosphorylates on Ser and Thr residues (PubMed:17302814). Probably acts to suppress the effects of stress linked to accumulation of reactive oxygen species. Protects cells from stress by antagonizing the MazE-MazF TA module, probably indirectly as it has not been seen to phosphorylate MazE, MazF or MazG (PubMed:23416055). Probably involved in the extracytoplasmic stress response (PubMed:9159398).

Reactions catalysed
a [protein]-(L-serine/L-threonine)  + Adenosine triphosphate => a [protein]-(L-serine/L-threonine) phosphate + Adenosine diphosphate + Hydrogen Ion

Enzyme or complex: serine/threonine protein kinase (rdoA, UniProt P0C0K3)